MNXR164642: alkyl sulfatase

Reaction: 2-oxoglutarate + O2 + pentyl sulfate = CO2 + H(+) + succinate + sulfate + pentanal
Mass and charge balanced.
Compounds:
- 2-oxoglutarate (MNXM1368744; chebi:16810), C5H4O5, charge -2, SMILES O=C([O-])CCC(=O)C(=O)[O-]
- O2 (MNXM735438; chebi:15379), O2, charge 0, SMILES O=O
- pentyl sulfate (MNXM819222; chebi:157687), C5H11O4S, charge -1, SMILES CCCCCOS(=O)(=O)[O-]
- CO2 (MNXM13; chebi:16526), CO2, charge 0, SMILES O=C=O
- H(+) (MNXM1; mnx:PROTON), H, charge 1, SMILES [H+]
- succinate (MNXM25; chebi:30031), C4H4O4, charge -2, SMILES O=C([O-])CCC(=O)[O-]
- sulfate (MNXM58; chebi:16189), O4S, charge -2, SMILES O=S(=O)([O-])[O-]
- pentanal (MNXM730613; chebi:84069), C5H10O, charge 0, SMILES CCCCC=O
EC numbers: 1.14.11.77 (alkyl sulfatase)

The same reaction in each source database:
- MetaCyc RXN-20182: pentyl sulfate + dioxygen + 2-oxoglutarate => 1-pentanal + succinate + CO2 + sulfate + H+
- Rhea 65724: pentyl sulfate + 2-oxoglutarate + O2 = pentanal + sulfate + succinate + CO2 + H(+)
